Organism: Homo sapiens

Regulation collected from pathway and interaction resources:
- RFX4 (Transcription factor RFX4) induces transcription of [this gene product] [ExTRI, SIGNOR; PMID 19887680]
- Binding partners, no direction known: LHX3 [HPRD, Lit-BM-17, SPIKE; PMID 10788441]; LHX4 [HPRD, SPIKE; PMID 10788441]

Intercellular roles and location: intracellular

Target: IFT172
Identifier: Q9UG01
Protein name: Intraflagellar transport protein 172 homolog